Organism: Arabidopsis thaliana
Source: AraCyc 15.0

Steps:
1. guanosine + ATP => H+ + GMP + ADP (EC 2.7.1.73)
   no enzyme is linked to this step in the database

Pathway name: guanine and guanosine salvage III

Identifier: PWY-6618
Pathway class: Guanine and Guanosine Salvage
Part of: purine nucleosides salvage II (plant)
Evidence: computational, curator inference
References: PMID 11115893, 12010467

Summary:
Supporting evidence for this pathway in Arabidopsis thaliana col: This pathway is on the list of Ubiquitous Plant Pathways, which includes pathways that are thought to be present in all or most land plants. 

Summary from MetaCyc:

Guanosine nucleotides can be synthesized de novo. In that route GMP (GMP) is synthesized via inosine-5'-phosphate (IMP) and xanthosine-5-phosphate (XMP), which is converted to GMP by the action of GMP synthetase, an enzyme that can use either glutamine or ammonia as substrate (see guanosine nucleotides de novo biosynthesis). Note that the free base guanine or the ribonucleoside guanosine are not produced via the de novo pathway.

Many organisms can also recycle guanosine nucleotides by a combination of degradation and salvage pathways. The degradation pathway is responsible for the degradation of the nucleotides to the nucleoside guanosine and the base guanine, which can be further degraded via xanthine and urate, and eventually catabolized to basic building blocks (see superpathway of guanosine nucleotides degradation (plants)).

However, both guanosine and guanine can be salvaged by certain enzymes, and be converted back to nucleotide form.

The enzyme inosine-guanosine kinase (EC 2.7.1.73), which has been studied in E. coli, can phosphorylate guanosine directly to the mono-nucleotide GMP. Even though genes encoding this enzyme have been identified only in bacteria and archaea [PMID 10879466], this activity has also been reported for artichoke, Helianthus tuberosus.

Other routes from guanosine to GMP are described in guanine and guanosine salvage I and guanine and guanosine salvage II.

Either of these routes enables the organism to salvage the degradation products of guanosine nucleotides, and recycle them back to nucleotide form.
